Resistance to experimental antimalarials generated in vitro

Organism: Plasmodium falciparum 3D7
Source: Malaria Parasite Metabolic Pathways (MPMP)

Roles in the map and the genes that fill them:
- PF3D7_1211900: non-SERCA-type Ca2+ -transporting P-ATPase, ATP4
- PF3D7_1341900: V-type proton ATPase subunit D, putative
- PF3D7_1451100: elongation factor 2
- PF3D7_0622800: leucine--tRNA ligase, putative
- PF3D7_1332900: isoleucine--tRNA ligase, putative
- PF3D7_1213800: prolyl-tRNA synthetase proline--tRNA ligase
- PF3D7_1350100
- PF3D7_0109800: phenylalanyl-tRNA synthetase alpha subunit
- PF3D7_1438500: cleavage and polyadenylation specificity factor subunit 3, putative
- PF3D7_0321900: cyclic amine resistance locus protein
- PF3D7_1113300: UDP-galactose transporter, putative, UGT
- PF3D7_1036800: acetyl-CoA transporter, putative, ACT
- PF3D7_0509800: phosphatidylinositol 4-kinase beta
- PF3D7_0603300: dihydroorotate dehydrogenase
- PF3D7_0523000
- PF3D7_1225100
- PF3D7_1467300: 1-deoxy-D-xylulose 5-phosphate reductoisomerase
- mal_mito_3: apocytochrome b (cyb)

Category: Drug > Resistance
